Organism: Coxiella burnetii (strain RSA 493 / Nine Mile phase I)

Sub-pathway: L-seryl-tRNA(Sec) from L-serine and tRNA(Sec)
Step 1 of 1: Serine--tRNA ligase, gene serS (CBU_1188), UniProt P39919, EC 6.1.1.11
  tRNA(Ser) + L-serine + ATP = L-seryl-tRNA(Ser) + AMP + diphosphate + H(+) [RHEA:12292]
  tRNA(Sec) + L-serine + ATP = L-seryl-tRNA(Sec) + AMP + diphosphate + H(+) [RHEA:42580]
  Location: Cytoplasm
  Evidence for the pathway: by sequence model

Pathway: selenocysteinyl-tRNA(Sec) biosynthesis (aminoacyl-trna biosynthesis) in Coxiella burnetii (strain RSA 493 / Nine Mile phase I).
